Causal activity model. Organism: Mus musculus.

1. activity of Comt [PMID 24639487]
   occurs in: corpus striatum [PMID 24639487]
   is causally upstream of or within learning [PMID 24639487]

2. activity of Comt [PMID 24639487]
   occurs in: corpus striatum [PMID 24639487]
   is causally upstream of or within dopamine secretion [PMID 24639487]

3. activity of Comt [PMID 24639487]
   occurs in: corpus striatum [PMID 24639487]
   is causally upstream of or within cognition [PMID 24639487]

Gene products: Comt

Model: Comt mouse PMID:24639487